COL4A3
Organism: Homo sapiens
Protein name: Collagen alpha-3(IV) chain

Ligands in cell-cell communication lists:
VWF (von Willebrand factor): listed by Cellinker (via LIANA)